PCAF
Signalling relations curated in SPIKE. Organism: Homo sapiens.

Complex with members: KAT2B, TADA2A, TADA3, SUPT3H, TAF5L, TAF6L, TAF9, TAF10, TAF12, TRRAP
Downstream: PCAF activates (+) H3 by acetylation, acting on H3C7 [Herrera 2000, PMID 10777601]